Possible Homo sapiens genes, matched automatically to the figure's text: GPX8, HMOX2, GPX2, GPX5, GPX7, GPX3, GPX4, GPX1, GPX6

Caption: The redox cascade involved in the protection of protein sulfhydryl groups from oxidation. Thioredoxin reductase (TrxR) catalyses the transfer of electrons from reduced thioredoxin (Trxred), which is regenerated by transfer of electrons from NADPH to oxidised thioredoxin (Trxox). Alternatively, proteins may become glutathionylated (Pr-SSG), in which case glutaredoxin reductase (GrxR) catalyses the transfer of electrons from reduced glutaredoxin (Grxred), which is, in turn, regenerated by oxidation of reduced glutathione (GSH) to glutathione disulfide (GSSG). GSH also participates in the glutathione redox cycle, involving glutathione peroxidase (GPx) and glutathione reductase (GR), in a reaction coupled to oxidation of NADPH that is supplied by the pentose phosphate pathway (PPP). The GSH redox cycle takes place in the cytosol and in mitochondria. ROS, reactive oxygen species.
Paper: Cysteine, Glutathione, and Thiol Redox Balance in Astrocytes. Gethin J. McBean. Antioxidants (Basel). 2017 Sep;6(3):62. PMC5618090, Figure 1
Pathway figure: The redox cascade involved in the protection of protein sulfhydryl groups from oxidation
